MNXR170254: protein adenylyltransferase

Reaction: L-tyrosyl-[protein] + ATP = O-(5'-adenylyl)-L-tyrosyl-[protein] + diphosphate
Not balanced or not checked.
Compounds:
- L-tyrosyl-[protein] (MNXM1089928; rheaG:10136)
- ATP (MNXM3; chebi:30616), C10H12N5O13P3, charge -4, SMILES NC1=NC=NC2=C1N=CN2[C@@H]1O[C@H](COP(=O)([O-])OP(=O)([O-])OP(=O)([O-])[O-])[C@@H](O)[C@H]1O
- O-(5'-adenylyl)-L-tyrosyl-[protein] (MNXM1090765; rheaG:13846)
- diphosphate (MNXM11; chebi:33019), HO7P2, charge -3, SMILES [H]OP(=O)([O-])OP(=O)([O-])[O-]
EC numbers: 2.7.7.108 (protein adenylyltransferase)

The same reaction in each source database:
- Rhea 54288: L-tyrosyl-[protein] + ATP = O-(5'-adenylyl)-L-tyrosyl-[protein] + diphosphate
